Relations of Homo sapiens SOD1 in HumanCyc, through Pathway Commons
The pairs below are inferred automatically from reactions and complexes. Any citations are for those, not for the pair itself.

SOD1 catalyses a step that follows the step catalysed by XDH [PMID 2853161].
SOD1 catalyses a step that precedes the step catalysed by EPX [PMID 1332049, 2853161, 3889846, 10464338]; LPO [PMID 2853161]; PRDX1 [PMID 1904126, 2853161, 3532102, 5389100, 7021796, 9849904 and 7 more]; PRDX2 [PMID 1904126, 2853161, 3532102, 5389100, 7021796, 9849904 and 4 more]; PXDN [PMID 2853161]; PXDNL [PMID 2853161]; TPO [PMID 2853161].